SRT1720
organism not stated, Comparative Toxicogenomics Database, MeSH C525422

SRT1720 results in increased activity of protein:
- SIRT1 (PMID 18849969)

Interactions in context:
- [SRT1720 results in increased activity of SIRT1 protein] inhibits the reaction [GCG protein results in increased expression of CRTC2 protein modified form] (PMID 18849969)
- [SRT1720 results in decreased activity of SIRT1 protein] inhibits the reaction [IL1B protein results in increased expression of MMP9] (PMID 24429678)
- [SRT1720 results in decreased activity of SIRT1 protein] which results in decreased susceptibility to IL1B protein (PMID 24429678)

Effects on cell and tissue processes:
- SRT1720 results in decreased stress-induced premature senescence, in Endothelial Cells, Cells, Cultured (PMID 24651677)
